Text mining of the figure suggests these Homo sapiens genes: TLR4, TRAF6, TLR3, TLR7, IRF7, IFNAR1, IFNAR2, IRF3, STAT1, IRF9, RNASEL, MX1, MX2, ISG15
Text mining of the figure suggests these Mus musculus genes: Ifna, Traf6, Tlr3, Tlr7, Irf7, Ifnab, Ifnar1, Ifnar2, Irf3, Stat1, Irf9, Rnasel, Mx1, Mx2, Isg15

Caption: The activation and the feedback loop of the innate antiviral immune system during a viral infection. The RNA dysregulated genes/proteins where SNPs were also found in the GWAS study are highlighted in red. Genes/proteins that were only dysregulated at the RNA level are highlighted in green. SP1 is highlighted in yellow because we only found SNPs in this gene associated with type 1 diabetes. The figure illustrates the multitude of genes involved in the potential overactivation in response to an infection in type 1 diabetes. LPS, lipopolysaccharide
Paper: Genetic predisposition in the 2′-5′A pathway in the development of type 1 diabetes: potential contribution to dysregulation of innate antiviral immunity. Kristina Pedersen, et al. Diabetologia. 2021;64(8):1805-1815. PMC8245375, F5
Pathway figure: Genetic predisposition in the 2′-5′A pathway in the development of type 1 diabetes: potential contribution to dysregulation of innate antiviral immunity
